Pathway figure: The alkylating agent disrupts PTEN, leading to the overactivation of the PI3K signaling pathway and an increase in the phosphorylation of key proteins, Akt, mTOR, and FOXO3A, resulting in accelerated PMFs activation
Paper: Fertility Protection in Female Cancer Patients: From Molecular Mechanisms of Gonadotoxic Therapies to Pharmacotherapeutic Possibilities. Weronika Zajączkowska, et al. Int J Mol Sci. 2025 Aug;26(15). PMC12347271, F4
Possible Homo sapiens genes, matched automatically to the figure's text: PTEN, PDK1, MTOR
Possible Mus musculus genes, matched automatically to the figure's text: Pten, Pt, Pdk1, Mtor

Caption: (a) The alkylating agent disrupts PTEN, leading to the overactivation of the PI3K signaling pathway and an increase in the phosphorylation of key proteins, Akt, mTOR, and FOXO3A, resulting in accelerated PMFs activation. (b) The accelerated recruitment of PMFs into the pool of actively growing follicles, which subsequently undergo atresia or apoptosis, leads to the depletion of the follicular reserve
